KEGG Focal adhesion pathway enriched by human switch-like genes
Human and mouse switch-like genes share common transcriptional regulatory mechanisms for bimodality. Adam Ertel, et al. BMC Genomics. 2008;9:628-628. PMC2631022, F2

KEGG Focal adhesion pathway enriched by human switch-like genes. Nodes enriched for human bimodal genes are colored orange, while nodes also identified as bimodal in mouse orthologs are outlined in bold. In all, the overlap between human and mouse orthologs contains twenty-two unique genes represented in nine unique nodes in the focal adhesion pathway. Nodes colored in gray were not identified as bimodal, while white nodes are used for genes that are not represented on the HGU133A array.

Text mining of the figure suggests these Mus musculus genes: Vasp, Ilk, War, pr
